# 3-(2-Hydroxyphenyl)propanoate <=> Phenylpropanoate
KEGG reaction R04899

[Equation]
3-(2-Hydroxyphenyl)propanoate <=> Phenylpropanoate

[Compounds]
- 3-(2-Hydroxyphenyl)propanoate (C01198, C9H10O3)
- Phenylpropanoate (C05629, C9H10O2)

[Substrate-product pairs]
- 3-(2-Hydroxyphenyl)propanoate / Phenylpropanoate (RC00046)

[Pathways]
- Phenylalanine metabolism (map00360)
- Metabolic pathways (map01100)
- Microbial metabolism in diverse environments (map01120)

[Comment]
- incomplete reaction
